ANAPC7 (anaphase promoting complex subunit 7)
Signalling relations curated in SPIKE. Organism: Homo sapiens.

- Member of: APC/C (complex)